Pathway: pectin degradation
Organism: Bacillus pumilus (strain SAFR-032)

Class: Glycan metabolism

Sub-pathway: 2-dehydro-3-deoxy-D-gluconate from pectin
Step 4 of 5: 4-deoxy-L-threo-5-hexosulose-uronate ketol-isomerase, gene kduI (BPUM_3246), UniProt A8FI32, EC 5.3.1.17
  5-dehydro-4-deoxy-D-glucuronate = 3-deoxy-D-glycero-2,5-hexodiulosonate [RHEA:23896]
  Cofactors: Zn(2+)
  Function: Catalyzes the isomerization of 5-dehydro-4-deoxy-D-glucuronate to 3-deoxy-D-glycero-2,5-hexodiulosonate.
  Evidence for the pathway: by sequence model
